Organism: Homo sapiens

Steps, following the curated links (steps without a link are placed after those that make their inputs):

Step 1. Influx of extracellular calcium
Inputs: Ca2+ [extracellular region]
Outputs: Ca2+ [cytosol]
Activators (+): APP(672-713) [extracellular region]
Beta amyloid increases influx of extracellular calcium (Ca2+) through the plasma membrane, thus increasing the cytosolic Ca2+ concentration. The mechanism has not been completely elucidated (Lee et al. 2000, Abramov et al. 2004).
Evidence (PubMed): 10830966, 15590058
Followed by: step 2

Step 2. Calpain activation
Inputs: 11 Ca2+ [cytosol] + Calpain1,Calpain2 [cytosol]
Outputs: Calpain1, Calpain2:Ca2+ [plasma membrane]
Binding of calcium ions to the calpain dimer composed of the calpain catalytic subunit of 80 kDa and a calpain regulatory subunit of 30 kDa enables conformation change that results in formation of a functional catalytic center and also promotes relocalization of the calpain complex to the plasma membrane (Lin et al. 1997, Strobl et al. 2000, Schad et al. 2002). Calpain complexes involving the neuronally expressed mu-calpain (CAPN1) and m-calpain (CAPN2) catalytic subunits (Lee et al. 2000) are shown in this activation reaction.
Where:
  Calpain1,Calpain2 = any of Calpain1, Calpain2
  Calpain1 = complex of CAPN1, calpain small subunits 1 and 2
  calpain small subunits 1 and 2 = any of CAPNS1, CAPNS2
  Calpain2 = complex of CAPN2, calpain small subunits 1 and 2
  Calpain1, Calpain2:Ca2+ = any of Calpain1:Ca2+, Calpain2:Ca2+
  Calpain1:Ca2+ = complex of 4 Ca2+, CAPNS1,CAPNS2, CAPN1
  CAPNS1,CAPNS2 = any of CAPNS1, CAPNS2
  Calpain2:Ca2+ = complex of 7 Ca2+, CAPN2, CAPNS1,CAPNS2
Evidence (PubMed): 10639123, 10830966, 9228946, 11853546
Followed by: step 3, step 22

Step 3. Calpain cleaves p35 to p25
Inputs: H2O [cytosol] + MyrG-CDK5R1(2-307) [plasma membrane]
Outputs: MyrG-CDK5R1(2-98) [plasma membrane] + CDK5R1(99-307) [cytosol]
Enzyme or catalyst: Calpain1, Calpain2:Ca2+ [plasma membrane], calcium-dependent cysteine-type endopeptidase activity (EC 3.4.22.53, 3.4.22.52, 3.4.22.54)
Inhibited by: Calpain1,Calpain2:Ca2+:CAST [plasma membrane]
A variety of neurotoxic insults such as beta-amyloid (A-beta), ischemia, excitotoxicity and oxidative stress disrupt the intracellular calcium homeostasis in neurons, thereby leading to the activation of calpain, which cleaves p35 into p25 and p10 (Lee et al. 2000). p25 has a six-fold longer half-life compared to p35 and lacks the membrane anchoring signal, which results in its constitutive activation and mislocalization of the CDK5:p25 complex to the cytoplasm and the nucleus.
Calpain-mediated cleavage of p35 to p25 is inhibited by calpastatin (CAST). CAST levels are decreased in Alzheimer disease (Sato et al. 2011).
Where:
  MyrG-CDK5R1(2-307): with N-myristoylglycine at 2
  MyrG-CDK5R1(2-98): with N-myristoylglycine at 2
  Calpain1,Calpain2:Ca2+:CAST = complex of CAST, Calpain1, Calpain2:Ca2+
Evidence (PubMed): 21338355, 10830966
Followed by: step 4

Step 4. CDK5 binds p25
Inputs: CDK5 + CDK5R1(99-307)
Outputs: CDK5:p25
Takes place in: cytosol
p25 has a 5-10 fold longer half-life compared to p35 and lacks the membrane anchoring signal, which results in its constitutive activation and mislocalization of the CDK5:p25 complex to the cytoplasm and the nucleus (Patrick et al. 1999). As CDK5 deregulation triggers nuclear envelope dispersion (Chang et al. 2011), with timing being uncertain, all phosphorylation events catalyzed by the CDK5:p25 complex are shown to occur in the cytosol.
Where:
  CDK5:p25 = complex of CDK5, CDK5R1(99-307)
Evidence (PubMed): 21389115, 10604467
Followed by: step 11, step 19, step 21, step 18, step 17, step 20, step 5

Step 5. CDK5:p25 phosphorylates FOXO3
Inputs: FOXO3 + 4 ATP
Outputs: 4 ADP + p-S43,S173,S294,S325-FOXO3
Takes place in: cytosol
Enzyme or catalyst: CDK5:p25, protein serine/threonine kinase activity (active unit: CDK5) (EC 2.7.11.-)
CDK5, aberrantly activated by binding to p25, phosphorylates transcription factor FOXO3 on serine residues S43, S173, S294 and S325 (Shi et al. 2016).
Where:
  p-S43,S173,S294,S325-FOXO3: with O-phospho-L-serine at 173, O-phospho-L-serine at 294, O-phospho-L-serine at 325, O-phospho-L-serine at 43
Evidence (PubMed): 28157684
Followed by: step 6

Step 6. Phosphorylated FOXO3 translocates to the nucleus
Inputs: p-S43,S173,S294,S325-FOXO3 [cytosol]
Outputs: p-S43,S173,S294,S325-FOXO3 [nucleoplasm]
CDK5-mediated phosphorylation of the transcription factor FOXO3 promotes translocation of FOXO3 from the cytosol to the nucleus (Shi et al. 2016).
Evidence (PubMed): 28157684
Followed by: step 8, step 9, step 10, step 7

Step 7. APP gene expression
Inputs: APP gene [nucleoplasm]
Outputs: APP(672-713) [extracellular region]
Activators (+): p-S43,S173,S294,S325-FOXO3 [nucleoplasm]
Transcription of the APP gene is increased by FOXO3, downstream of FOXO3 phosphorylation by aberrantly activated CDK5 (Shi et al. 2016).
Evidence (PubMed): 28157684

Step 8. BCL2L11 (BIM) gene expression
Inputs: BIM gene (BCL2L11) [nucleoplasm]
Outputs: BCL2L11 [mitochondrial outer membrane]
Activators (+): p-S43,S173,S294,S325-FOXO3 [nucleoplasm]
Transcription of the pro-apoptotic BCL2L11 (BIM) gene is stimulated by FOXO3 downstream of CDK5-mediated FOXO3 phosphorylation (Shi et al. 2016).
Evidence (PubMed): 28157684

Step 9. FASLG (FasL) gene expression
Inputs: FASLG gene [nucleoplasm]
Outputs: FASLG(1-281) [extracellular region]
Activators (+): p-S43,S173,S294,S325-FOXO3 [nucleoplasm]
Transcription of the FASLG (FasL) gene, encoding the death receptor ligand, is stimulated by FOXO3 phosphorylated by aberrantly activated CDK5 (Shi et al. 2016).
Evidence (PubMed): 28157684

Step 10. SOD2 (MnSOD) gene expression
Inputs: MnSOD (SOD2) (DNA) [nucleoplasm]
Outputs: SOD2 [mitochondrial matrix]
Activators (+): p-S43,S173,S294,S325-FOXO3 [nucleoplasm]
Transcription of the SOD2 (MnSOD) gene, encoding mitochondrial superoxide dismutase, is stimulated by FOXO3 downstream of aberrantly activated CDK5 (Shi et al. 2016).
Evidence (PubMed): 28157684

Step 11. CDK5:p25 translocates to the nucleus
Inputs: CDK5:p25 [cytosol]
Outputs: CDK5:p25 [nucleoplasm]
The complex of CDK5 and p25 can translocate to the nucleus (Patrick et al. 1999). Nuclear envelope fragmentation, initiated by CDK5:p25-mediate phosphorylation of lamin A and B1, increases access of the CDK5:p25 complex to nuclear proteins (Chang et al. 2011).
Evidence (PubMed): 21389115, 10604467
Followed by: step 13, step 15, step 12

Step 12. CDK5:p25 phosphorylates lamin A
Inputs: LMNA-1 + 2 ATP
Outputs: 2 ADP + p-S22, S392-LMNA-1
Takes place in: nucleoplasm
Enzyme or catalyst: CDK5:p25, protein serine/threonine kinase activity (active unit: CDK5) (EC 2.7.11.-)
Alzheimer's disease (AD), like many other neurodegenerative diseases, is characterized by nuclear envelope fragmentation. Based on a mouse AD model, nuclear fragmentation is initiated by phosphorylation of nuclear lamins by p25-activated CDK5. The CDK5:p25 complex phosphorylates lamin A (LMNA-1) at serine residues S22 and S392, with S392 being the major CDK5 target site. Nuclear envelope fragmentation increases access of the CDK5:p25 complex to nuclear proteins and precedes neuronal death (Chang et al. 2011).
Where:
  p-S22, S392-LMNA-1: with O-phospho-L-serine at 22, O-phospho-L-serine at 392
Evidence (PubMed): 21389115

Step 13. CDK5:p25 phosphorylates lamin B1
Inputs: LMNB1 + 2 ATP
Outputs: 2 ADP + p-S23,S393-LMNB1
Takes place in: nucleoplasm
Enzyme or catalyst: CDK5:p25, protein serine/threonine kinase activity (active unit: CDK5) (EC 2.7.11.-)
Alzheimer's disease (AD), like many other neurodegenerative diseases, is characterized by nuclear envelope fragmentation. Based on a mouse AD model, nuclear fragmentation is initiated by phosphorylation of nuclear lamins by p25-activated CDK5. The CDK5:p25 complex phosphorylates lamin B1 (LMNB1) at serine residues S23 and S393. Nuclear envelope fragmentation increases access of the CDK5:p25 complex to nuclear proteins and precedes neuronal death (Chang et al. 2011).
Where:
  p-S23,S393-LMNB1: with O-phospho-L-serine at 23, O-phospho-L-serine at 393
Evidence (PubMed): 21389115

Step 14. CDK5:p25 phosphorylates JUN
Inputs: 2 ATP [nucleoplasm] + JUN [cytosol]
Outputs: 2 ADP [nucleoplasm] + p-S63,S73-JUN [cytosol]
Enzyme or catalyst: CDK5:p25 [cytosol], protein serine/threonine kinase activity (active unit: CDK5) (EC 2.7.11.-)
Based on mouse model studies, the JUN transcription factor undergoes biphasic activation in Alzheimer's disease. JUN is phosphorylated directly by p25-bound CDK5 at serine residues S63 and S73. CDK5:p25-mediated increase in the level of reactive oxygen species (ROS) triggers activation of JNK kinases (MAPK8, MAPK9, MAPK10), which phosphorylate JUN at S63 and S73 at a later time point (Sun et al. 2009).
Aberrant activation of CDK5 by p25 binding also triggers activation of MKK6 (MAP2K6), a p38 MAP kinase. Levels of phosphorylated MAP2K6 are increased in Alzheimer's disease. Activation of p38 MAP kinase(s) results in increased JUN expression (Chang et al. 2010).
Where:
  p-S63,S73-JUN: with O-phospho-L-serine at 63, O-phospho-L-serine at 73
Evidence (PubMed): 19776350, 20345761

Step 15. p25-bound CDK5 phosphorylates CDC25A
Inputs: 3 ATP + Cdc25A
Outputs: 3 ADP + p-S40,S116,S261-CDC25A
Takes place in: nucleoplasm
Enzyme or catalyst: CDK5:p25, protein serine/threonine kinase activity (active unit: CDK5) (EC 2.7.11.-)
CDK5, activated by binding to p25, phosphorylates CDC25A protein tyrosine phosphatase at serine residues S40, S116 and S261. CDC25A mainly localizes to the nucleus in neurons and CDK5-mediated phosphorylation does not change its localization. Once activated by CDK5, CDC25A promotes activation of CDK1, CDK2 and CDK4 (Chang et al. 2012).
Where:
  p-S40,S116,S261-CDC25A: with O-phospho-L-serine at 40, O-phospho-L-serine at 116, O-phospho-L-serine at 261
Evidence (PubMed): 22899714

Step 16. CDC25C binds YWHAE (14-3-3-epsilon)
Inputs: YWHAE + Cdc25C
Outputs: CDC25C:YWHAE
Takes place in: cytosol
Inhibited by: CDK5:p25
Binding of CDC25C to 14-3-3-epsilon (YWHAE), which promotes retention of CDC25C in the cytosol, is inhibited by CDK5-mediated phosphorylation of CDC25C (Chang et al. 2012).
Where:
  CDC25C:YWHAE = complex of YWHAE, Cdc25C
Evidence (PubMed): 22899714

Step 17. CDK5:p25 phosphorylates PRDX1
Inputs: PRDX1 + ATP
Outputs: ADP + p-T90-PRDX1
Takes place in: cytosol
Enzyme or catalyst: CDK5:p25, protein serine/threonine kinase activity (active unit: CDK5) (EC 2.7.11.-)
Oxidative stress, manifested through accumulation of reactive oxygen species in the cell, is one of the hallmarks of Alzheimer's disease. Based on mouse model studies, CDK5, aberrantly activated by binding to p25, phosphorylates the peroxide reductase PRDX1 on a conserved threonine residue T90, thus inactivating it and contributing to ROS accumulation (Sun et al. 2008).
Where:
  p-T90-PRDX1: with O-phospho-L-threonine at 90
Evidence (PubMed): 18691386

Step 18. CDK5:p25 phosphorylates PRDX2
Inputs: ATP + PRDX2
Outputs: ADP + p-T89-PRDX2
Takes place in: cytosol
Enzyme or catalyst: CDK5:p25, protein serine/threonine kinase activity (active unit: CDK5) (EC 2.7.11.-)
Oxidative stress, manifested through accumulation of reactive oxygen species in the cell, is one of the hallmarks of Alzheimer's disease. Based on mouse model studies, CDK5, aberrantly activated by binding to p25, phosphorylates the peroxide reductase PRDX2 on a conserved threonine residue T89, thus inactivating it and contributing to ROS accumulation (Sun et al. 2008).
Where:
  p-T89-PRDX2: with O-phospho-L-threonine at 89
Evidence (PubMed): 18691386

Step 19. p25-bound CDK5 phosphorylates CDC25C
Inputs: Cdc25C + 6 ATP
Outputs: p-T48,T67,S122,T130,S168,S214-CDC25C + 6 ADP
Takes place in: cytosol
Enzyme or catalyst: CDK5:p25, protein serine/threonine kinase activity (active unit: CDK5) (EC 2.7.11.-)
CDK5 activated by binding to p25 phosphorylates CDC25C protein tyrosine phosphatase at serine and threonine residues T48, T67, S122, T130, S168, and S214. CDK5-mediated phosphorylation of CDC25C interferes with 14-3-3-epsilon (YWHAE) mediated retention of CDC25C in the cytosol. Once activated by CDK5, CDC25C promotes activation of CDK1 (Chang et al. 2012).
Where:
  p-T48,T67,S122,T130,S168,S214-CDC25C: with O-phospho-L-threonine at 48, O-phospho-L-threonine at 67, O-phospho-L-threonine at 130, O-phospho-L-serine at 122, O-phospho-L-serine at 168, O-phospho-L-serine at 214
Evidence (PubMed): 22899714

Step 20. CDK5:p25 phosphorylates GOLGA2
Inputs: GOLGA2 [Golgi membrane] + ATP [cytosol]
Outputs: p-S37-GOLGA2 [Golgi membrane] + ADP [cytosol]
Enzyme or catalyst: CDK5:p25 [cytosol], protein serine/threonine kinase activity (active unit: CDK5) (EC 2.7.11.-)
Golgi fragmentation is observed in neurodegenerative diseases, including Alzheimer's disease. The underlying mechanism, based on a mouse AD model, is the phosphorylation of the Golgi membrane protein GOLGA2 (GM130) by the CDK5:p25 complex. CDK5:p25 phosphorylates GOLGA2 (GM130) on a conserved residue S37, phosphorylated by CDK1 in mitotic prophase (Lowe et al. 1998), triggering Golgi apparatus disassembly in Alzheimer's disease (Sun et al. 2008). Please note that S37 of GOLGA2 is sometimes labeled as S25 in the literature because the recombinant Golga2 construct used in the original study of mitotic Golgi fragmentation (Lowe et al. 1998) lacked 12 N-terminal amino acids of Golga2.
Where:
  p-S37-GOLGA2: with O-phospho-L-serine at 37
Evidence (PubMed): 18480410, 9753325

Step 21. p25-bound CDK5 phosphorylates CDC25B
Inputs: Cdc25B + 5 ATP
Outputs: 5 ADP + p-S50,T69,S160,S321,S470-CDC25B
Takes place in: cytosol
Enzyme or catalyst: CDK5:p25, protein serine/threonine kinase activity (active unit: CDK5) (EC 2.7.11.-)
CDK5, activated by binding to p25 phosphorylates CDC25B protein tyrosine phosphatase on serine and threonine residues S50, T69, S160, S321 and S470. In neurons, CDK25B localizes to both nucleus and cytosol and CDK5-mediated phosphorylation does not change its localization. Once activated by CDK5, CDC25B promotes activation of CDK1, CDK2 and CDK4 (Chang et al. 2012).
Where:
  p-S50,T69,S160,S321,S470-CDC25B: with O-phospho-L-serine at 50, O-phospho-L-threonine at 69, O-phospho-L-serine at 160, O-phospho-L-serine at 321, O-phospho-L-serine at 470
Evidence (PubMed): 22899714

Step 22. CAST binds Ca2+ bound calpain
Inputs: CAST [cytosol] + Calpain1, Calpain2:Ca2+ [plasma membrane]
Outputs: Calpain1,Calpain2:Ca2+:CAST [plasma membrane]
The proteolytic activity of calpain complexes is inhibited by binding to calpastatin (CAST) (Takano et al. 1995). Based on detailed structural studies of recombinant rat proteins, CAST associates with calcium-bound calpain heterodimers and occupies both sides of the calpain active site cleft (Hanna et al. 2008). CAST levels are reduced in Alzheimer disease (Sato et al. 2011).
Evidence (PubMed): 21338355, 7698360, 19020623

Participating genes (22): APP, BCL2L11, CAPN1, CAPN2, CAPNS1, CAPNS2, CAST, CDC25A, CDC25B, CDC25C, CDK5, CDK5R1, FASLG, FOXO3, GOLGA2, JUN, LMNA, LMNB1, PRDX1, PRDX2, SOD2, YWHAE

Pathway: Deregulated CDK5 triggers multiple neurodegenerative pathways in Alzheimer's disease models
Reactome R-HSA-8862803

Parent pathway: Neurodegenerative Diseases

Post-mitotic neurons do not have an active cell cycle. However, deregulation of Cyclin Dependent Kinase-5 (CDK5) activity in these neurons can aberrantly activate various components of cell cycle leading to neuronal death (Chang et al. 2012). Random activation of cell cycle proteins has been shown to play a key role in the pathogenesis of several neurodegenerative disorders (Yang et al. 2003, Lopes et al. 2009). CDK5 is not activated by the canonical cyclins, but binds to its own specific partners, CDK5R1 and CDK5R2 (aka p35 and p39, respectively) (Tsai et al. 1994, Tang et al. 1995). Expression of p35 is nearly ubiquitous, whereas p39 is largely expressed in the central nervous system. A variety of neurotoxic insults such as beta-amyloid (A-beta), ischemia, excitotoxicity and oxidative stress disrupt the intracellular calcium homeostasis in neurons, thereby leading to the activation of calpain, which cleaves p35 into p25 and p10 (Lee et al. 2000). p25 has a six-fold longer half-life compared to p35 and lacks the membrane anchoring signal, which results in its constitutive activation and mislocalization of the CDK5:p25 complex to the cytoplasm and the nucleus. There, CDK5:p25 is able to access and phosphorylate a variety of atypical targets, triggering a cascade of neurotoxic pathways that culminate in neuronal death. One such neurotoxic pathway involves CDK5-mediated random activation of cell cycle proteins which culminate in neuronal death. Exposure of primary cortical neurons to oligomeric beta-amyloid (1-42) hyper-activates CDK5 due to p25 formation, which in turn phosphorylates CDC25A, CDC25B and CDC25C. CDK5 phosphorylates CDC25A at S40, S116 and S261; CDC25B at S50, T69, S160, S321 and S470; and CDC25C at T48, T67, S122, T130, S168 and S214. CDK5-mediated phosphorylation of CDC25A, CDC25B and CDC25C not only increases their phosphatase activities but also facilitates their release from 14-3-3 inhibitory binding. CDC25A, CDC25B and CDC25C in turn activate CDK1, CDK2 and CDK4 kinases causing neuronal death. Consistent with this mechanism, higher CDC25A, CDC25B and CDC25C activities were observed in human Alzheimer's disease (AD) clinical samples, as compared to age-matched controls. Inhibition of CDC25 isoforms confers neuroprotection to beta-amyloid toxicity, which underscores the contribution of this pathway to AD pathogenesis
Evidence (PubMed): 8090221, 10830966, 12684440, 7592934, 19519302, 22899714